Enzyme: (S)-3-amino-2-methylpropionate transaminase
EC 2.6.1.22
Class: Transferases > Transferring nitrogenous groups > Transaminases
Systematic name: (S)-3-amino-2-methylpropanoate:2-oxoglutarate aminotransferase
Also called: L-3-aminoisobutyrate transaminase; beta-aminobutyric transaminase; L-3-aminoisobutyric aminotransferase; beta-aminoisobutyrate-alpha-ketoglutarate transaminase

Reaction
- (S)-3-amino-2-methylpropanoate + 2-oxoglutarate = 2-methyl-3-oxopropanoate + L-glutamate

Reactions in KEGG
- L-3-Aminoisobutanoate + 2-Oxoglutarate <=> (S)-Methylmalonate semialdehyde + L-Glutamate (R04188)

Substrates
- (S)-3-amino-2-methylpropanoate; 2-oxoglutarate

Products
- 2-methyl-3-oxopropanoate; L-glutamate

Pathways
- Valine, leucine and isoleucine degradation (map00280)
- Metabolic pathways (map01100)

Comment
- Also acts on beta-alanine and other omega-amino acids having carbon chains between 2 and 5. The two enantiomers of the 2-methyl-3-oxopropanoate formed by the enzyme interconvert by enolization, so that this enzyme, together with EC 2.6.1.40, (R)-3-amino-2-methylpropionate---pyruvate transaminase, provide a route for interconversion of the enantiomers of 3-amino-2-methylpropanoate.

Orthologs
- 4-aminobutyrate aminotransferase / (S)-3-amino-2-methylpropionate transaminase (ABAT, K13524): human ABAT; budding yeast UGA1
- 4-aminobutyrate aminotransferase / (S)-3-amino-2-methylpropionate transaminase / 5-aminovalerate transaminase (gabT, K07250): E. coli gabT

History
- EC 2.6.1.22 created 1972, modified 1982, modified 2004

References
- Kakimoto Y et al. Beta-aminoisobutyrate-alpha-ketoglutarate transaminase in relation to beta-aminoisobutyric aciduria. Biochim Biophys Acta 156:374-80 (1968) PMID:5641913
- Tamaki N et al. Purification, properties, and sequencing of aminoisobutyrate aminotransferases from rat liver. Methods Enzymol 324:376-89 (2000) PMID:10989446
